Regulator: U2AF1
Type: protein
Organism: Homo sapiens
Identifier: Q01081
Protein name: Splicing factor U2AF 35 kDa subunit

Targets:
U2AF1 is a component of U2AF1/U2AF2 (complex). PMID 8647433
U2AF1 represses the expression of TP53 by transcriptional regulation (indirect). PMID 31144421